The Amphipathic Pyranochromene Derivative (APD) Family (TC 1.D.278)
============================================================

Transporter Classification Database family. Class 1: Channels/Pores; subclass 1.D: Non-Ribosomally Synthesized Channels.

The Amphipathic Pyranochromene Derivative (APD) Family Pyranochromene derivatives are membrane targeting antibacterials against Gram-positive bacteria (Wang et al. 2024). They represent a class of novel amphipathic pyranochromene derivatives that were designed and synthesized by mimicking the amphiphilic characteristics of AMPs. Bioactivity screening identified a lead compound 5a with broad-spectrum antibacterial activity against Gram-positive stains (MICs = 1-4 μg/mL) and low hemolytic toxicity (HC50 = 111.6 μg/mL). Additionally, compound 5a displayed rapid bactericidal action, and is unlikely to induce bacterial resistance. Mechanistic investigation further demonstrated that compound 5a is able to disrupt the transmembrane potential and increased membrane permeability of S. aureus, which in turn causes leakage of cell contents such as DNA and proteins, ultimately leading to bacterial death. These findings indicated that compound 5a is a promising lead to combat bacterial infection caused by Gram-positive bacteria (Wang et al. 2024).